EC 5.4.99.45: tRNA pseudouridine(38/39) synthase

Reaction catalysed:
- uridine(38/39) in tRNA = pseudouridine(38/39) in tRNA
Other names: pseudouridine synthase 3
Comments:
- The enzyme from Saccharomyces cerevisiae is active only toward uridine(38) and uridine(39), and shows no activity with uridine(40) (cf. EC 5.4.99.12).
- In vitro the enzyme from mouse is active on uridine(39) and very slightly on uridine(38) (human tRNA(Leu)).
Class: Isomerases (EC 5.-.-.-) > Intramolecular transferases (EC 5.4.-.-) > Transferring other groups (EC 5.4.99.-)
Rhea reactions: uridine(38/39) in tRNA = pseudouridine(38/39) in tRNA (RHEA:42564)

Swiss-Prot proteins (4 in 4 organisms):
- Bos taurus (Bovine): PUS3 (Q3SX07)
- Homo sapiens (Human): PUS3 (Q9BZE2)
- Mus musculus (Mouse): Pus3 (Q9JI38)
- Saccharomyces cerevisiae (strain ATCC 204508 / S288c) (Baker's yeast): DEG1 (P31115)
